Regulon: ThiR regulon
Species: Halorubrum lacusprofundi ATCC 49239
Database: RegPrecise 3
Biological process: Thiamine transport; Thiamine biosynthesis
Effector: Thiamine phosphate
Regulator family: [Other]
Regulator locus tag: Hlac_0446
Regulog: ThiR - Halobacteriales
Regulator type: Transcription factor
Regulation mode: repressor
Size: 1 genes in 1 operons
Method: comparative genomics reconstruction; positions are relative to the first gene's start codon

Regulated operons:
Operon thi4
  Sites: GTACCACCGGGAGATAT at -28 (score 4.2); ATATCACTAAGTGGTAT at -15 (score 5.5)
  thi4 (Hlac_2980): Thiazole biosynthetic enzyme Thi4
